Organism: Silicibacter TM1040
Source: RegPrecise 3
Regulator type: Transcription factor
Size: 7 genes in 1 operons
Method: comparative genomics reconstruction; positions are relative to the first gene's start codon

Regulated operons:
Operon chvI-chvG-Jann_0538-manX-TM1040_2437-phbH-TM1040_2435
  Site: GATTCG-(13)-GATTCG at -89 (score 8.2)
  chvI (TM1040_2441): DNA-binding response regulator ChvI
  chvG (TM1040_2440): Sensor histidine kinase ChvG (EC 2.7.3.-)
  Jann_0538 (TM1040_2439): HPr kinase/phosphorylase (EC 2.7.1.-) (EC 2.7.4.-)
  manX (TM1040_2438): Uncharacterized P-loop ATPase protein UPF0042
  TM1040_2437: PTS system IIA component, mannose/fructose/sorbose (Man) family
  phbH (TM1040_2436): Phosphocarrier protein HPr EC=2.7.11.-
  TM1040_2435: hypothetical protein

Regulon: Chvl regulon
Regulator family: OmpR
Regulator locus tag: TM1040_2441
Regulog: Chvl - Rhodobacterales
